dipalmitoyl phosphatidate (cpd26147) in ModelSEED biochemistry

formula C35H67O8P, charge -2, mass 648.0; SMILES CCCCCCCCCCCCCCCC(=O)OC[C@H](COP(=O)([O-])[O-])OC(=O)CCCCCCCCCCCCCCC; InChIKey PORPENFLTBBHSG-MGBGTMOVSA-L

Synonyms: (2R)-2,3-bis(hexadecanoyloxy)propyl phosphate; (2R)-2,3-bis(palmitoyloxy)propyl phosphate; 1,2-dihexadecanoyl-sn-glycero 3-phosphate; 1,2-dihexadecanoyl-sn-glycero-3-phosphate; 1,2-dipalmitoyl-3-sn-phosphatidic acid; 1,2-dipalmitoyl-sn-glycerol-3-phosphate(2-); 1-palmitoyl-2-palmitoyl phosphatidate; PA(16:0/16:0)

MetaCyc CPD0-1422; ChEBI 72859

Formed in:
- H2O [inside] + ATP [inside] + dipalmitoyl phosphatidate [inside] => ADP [inside] + Phosphate [inside] + H+ [inside] + dipalmitoyl phosphatidate [outside] (rxn18343, EC 3.6.3.1)
- H+ + 1-Palmitoylglycerol 3-phosphate + Palmitoyl-ACP <=> ACP + dipalmitoyl phosphatidate (rxn26444, EC 2.3.1.51)
- ATP + 1,2-dipalmitoylglycerol <=> ADP + H+ + dipalmitoyl phosphatidate (rxn36694, EC 2.7.1.107)
- Palmitoyl-CoA + 1-Palmitoylglycerol 3-phosphate <=> CoA + dipalmitoyl phosphatidate (rxn37217, EC 2.3.1.51)
- H2O + 1,2-dihexadecanoyl-sn-glycero-3-phosphocholine => H+ + Choline + dipalmitoyl phosphatidate (rxn51983)
- H2O + 1,2-dihexadecanoyl-sn-glycero-3-phospho-(N-hexadecanoyl)-ethanolamine <=> H+ + Palmidrol + dipalmitoyl phosphatidate (rxn53144)
- H+ + 1-Palmitoylglycerol 3-phosphate + hexadecanoyl-acp <=> ACP + dipalmitoyl phosphatidate (rxn53800)
Consumed in:
- CTP + H+ + dipalmitoyl phosphatidate <=> PPi + CDP-1,2-dipalmitoylglycerol (rxn19272, EC 2.7.7.41)
- H2O + dipalmitoyl phosphatidate => Phosphate + 1,2-dipalmitoylglycerol (rxn20572, EC 3.1.3.4)
- H2O + dipalmitoyl phosphatidate => H+ + Palmitate + 1-Palmitoylglycerol 3-phosphate (rxn55436)